MNXR193650: reaction in the MetaNetX namespace

Reaction: nitrite (MNXM107) + Pyrrolomycin C (MNXM1132714) + H(+) (MNXM1) = Pyrrolomycin G (MNXM1132715)
Mass and charge balanced.
Compounds:
- nitrite (MNXM107; chebi:16301), NO2, charge -1, SMILES O=N[O-]
- Pyrrolomycin C (MNXM1132714; chebi:210117), C11H5Cl4NO2, charge 0, SMILES O=C(C1=CC(Cl)=C(Cl)N1)C1=CC(Cl)=CC(Cl)=C1O
- H(+) (MNXM1; mnx:PROTON), H, charge 1, SMILES [H+]
- Pyrrolomycin G (MNXM1132715; chebi:210960), C11H6Cl4N2O4, charge 0, SMILES O=[N+]([O-])C1=C([C@@H](O)C2=CC(Cl)=CC(Cl)=C2O)NC(Cl)=C1Cl

The same reaction in each source database:
- MetaCyc RXN-22090: pyrrolomycin C + nitrite + H+ => pyrrolomycin G
